Text mining of the figure suggests these Homo sapiens genes: LBP, MTOR, IL1B

Caption: Mechanism of LBP in inhibiting retinal cell apoptosis. LBP inhibits ROS generation and reduces cellular oxidative damage by upregulating antioxidant genes. Simultaneously, it can inhibit the expression of pro-inflammatory cytokines TNF-α and IL-1β through NF-κB signaling. Additionally, LBP can activate the anti-apoptotic signaling pathway PI3K/Akt/mTOR, exerting anti-apoptotic effects By Figdraw
Paper: Lycium barbarum L.: a potential botanical drug for preventing and treating retinal cell apoptosis. Meng Xiong, et al. Front Pharmacol. 2025;16(NA). PMC11965601, F1
Pathway figure: LBP in inhibiting retinal cell apoptosis
